NEAT1: innate immunity interactions
Curated in InnateDB. Organism: Homo sapiens.

- HSF1 interacts with NEAT1 (physical association; NEAT1 dna). chromatin immunoprecipitation assay, epithelial cell, embryonic kidney cell line, PMID 25204655